Simplified diagram of the plant endomembrane trafficking pathways
ARF1 and SAR1 GTPases in Endomembrane Trafficking in Plants. Birsen Cevher-Keskin. Int J Mol Sci. 2013 Sep;14(9):18181-18199. PMC3794775, F3

Simplified diagram of the plant endomembrane trafficking pathways. Protein synthesis and modification takes place in the endoplasmic reticulum (ER). Transportation of the proteins from the ER to the Golgi is essential for the correct protein conformation. Additional modifications and sorting of the proteins to the extracellular space-plasma membrane (PM), storage and lytic organelles is accomplished by the Golgi. Proteins can also be sorted from the Golgi to the chloroplast. The vesicles are transported to the prevacuolar compartment (PVC), which represents an intermediate compartment that is essential for proteins to reach the vacuole. The trans-Golgi network (TGN) is an interface between the exocytic (Exo) and endocytic (Endo) pathways. COPII proteins facilitate ER protein export, and COPI proteins control the retrograde pathway. Cargo addressed for the protein-storage vacuole is transferred from the ER to the intermediate compartment PAC (Precursor-Accumulating Compartment). The SAR1 and ARF1 GTPases are indicated in anterograde and retrograde transport, respectively (modified from []).

Possible Homo sapiens genes, matched automatically to the figure's text: ARF1, SAR1B
